Biosynthesis of bacillicn CER074 in Bacillus mycoides

Organism: Bacillus mycoides (NCBI taxon 1405)
Biosynthetic class: ribosomal, RiPP (RiPP type Glycocin); terpene
Locus: NZ_JH791994.1. Evidence linking the locus to the compound: Heterologous expression
Annotation: completeness partial, quality questionable.

Compounds
- bacillicn CER074: bioactivity: antibacterial; structure evidence: Mass spectrometry

Genes, in cluster order
- IEY_RS27940 (WP_002130756.1): DUF3967 domain-containing protein
- IEY_RS27945 (WP_002130755.1): MarR family transcriptional regulator
- IEY_RS27950 (WP_002130754.1): disulfide bond formation protein B
- IEY_RS27955 (WP_002130752.1): SunS family peptide S-glycosyltransferase. predicted role: biosynthetic, additional; domains Glycos_transf_2
- IEY_RS27960 (WP_002130750.1): thioredoxin family protein
- IEY_RS27965 (WP_002130748.1): peptidase domain-containing ABC transporter. predicted role: transport; domains Peptidase_C39
- IEY_RS27970 (WP_002130747.1): hypothetical protein. predicted role: biosynthetic; domains sublancin
- IEY_RS27975 (WP_002130745.1): PH domain-containing protein
- IEY_RS27980 (WP_002130744.1): tyrosine-type recombinase/integrase. predicted role: other
- IEY_RS27985 (WP_002131483.1): hypothetical protein
- IEY_RS27990 (WP_002130758.1): hypothetical protein
- IEY_RS27995 (WP_002130757.1): helix-turn-helix transcriptional regulator. predicted role: other

References: PMID 30183259